Ferroptosis of Endothelial Cells in Vascular Diseases
Ferroptosis of Endothelial Cells in Vascular Diseases. Hanxu Zhang, et al. Nutrients. 2022 Nov;14(21):4506. PMC9656460, F1

Key mechanisms of ferroptosis. The regulatory pathways of ferroptosis are mainly divided into three metabolisms (iron, lipid, and amino acid). By binding TFR1, cells take iron into endosomes as Fe3+. Six-transmembrane epithelial antigen of prostate 3 (STEAP3) helps reduce Fe3+ to Fe2+. Most Fe2+ can be stored in ferritin, utilized for enzyme synthesis, or exported by ferroportin (oxidized to Fe3+). The rest of Fe2+ may mediate Fenton reaction producing ROS. The accumulation of ROS will induce ferroptosis because it oxidizes PL-PUFA-OH into PL-PUFA-OOH, which can decompose to 4-hydroxy-2-nonenals (4-HNEs) or malondialdehydes (MDAs) that cause cellular damage. Another important cause of ferroptosis is reduced antioxidant capacity. The system Xc− transporter, consisting of solute carrier family 7 member 11 (SLC7A11) and solute carrier family 3 member 2 (SLC3A2), releases glutamate in exchange for cystine, which can be further transformed into cysteine, a crucial component of GSH. With the help of GPX4, GSH can deoxidize PL-PUFA-OOH back into PL-PUFA-OH. GPX4 can inhibit ferroptosis by reducing ROS production and protecting cells from lipid hydroperoxides. In addition, the FSP1-CoQ10-NAD(P)H pathway, GCH1-BH4-DHFR pathway, mitochondria, and energy stress are involved in the progress of ferroptosis as well. GSSG: glutathione disulfide; L: lipid; -OHs: alcohols; -OOHs: hydroperoxides; CoA: coenzyme A; ACC: acetyl coenzyme A carboxylase; PL: phospholipid; POR: cytochrome P450 reductase; LOXs: lipoxygenases; TAC: tricarboxylic acid; OXPHOX: oxidative phosphorylation; CoQ10H2: the reduced form of coenzyme Q10, ubiquinol; NADH: nicotinamide adenine dinucleotide; NADPH: nicotinamide adenine dinucleotide phosphate; BH2: dihydrobiopterin.

Text mining of the figure suggests these Homo sapiens genes: NCOA4, ACSL4, LPCAT3, STEAP3, POR, GPX4, SLC7A11, GCH1, DHFR
